Compound: Acetyl adenylate
KEGG compound C05993
Also called: 5'-Acetylphosphoadenosine

Properties:
* Formula: C12H16N5O8P
* Exact mass: 389.0736
* Mol weight: 389.26

Reactions:
* Acetyl adenylate + CoA <=> AMP + Acetyl-CoA (R00236, EC 6.2.1.1)
* ATP + Acetate <=> Diphosphate + Acetyl adenylate (R00316, EC 6.2.1.1)
* Acetyl adenylate + H2O <=> AMP + Acetate (R00322, EC 3.6.1.20)

Pathways:
* Purine metabolism (map00230)
* Pyruvate metabolism (map00620)
* Metabolic pathways (map01100)

Cross-references:
* CAS: 13015-87-7
* PubChem: 8267
* ChEBI: 37666
* PDB-CCD: 6R9[PDBj]
* J-GLOBAL: J227.896K
